Organism: Salmonella gallinarum (strain 287/91 / NCTC 13346)

Sub-pathway: dimethylallyl diphosphate from (2E)-4-hydroxy-3-methylbutenyl diphosphate
Step 1 of 1: 4-hydroxy-3-methylbut-2-enyl diphosphate reductase, gene ispH (SG0052), UniProt B5RG84, EC 1.17.7.4
  isopentenyl diphosphate + 2 oxidized [2Fe-2S]-[ferredoxin] + H2O = (2E)-4-hydroxy-3-methylbut-2-enyl diphosphate + 2 reduced [2Fe-2S]-[ferredoxin] + 2 H(+) [RHEA:24488]
  dimethylallyl diphosphate + 2 oxidized [2Fe-2S]-[ferredoxin] + H2O = (2E)-4-hydroxy-3-methylbut-2-enyl diphosphate + 2 reduced [2Fe-2S]-[ferredoxin] + 2 H(+) [RHEA:24825]
  Cofactors: [4Fe-4S] cluster
  Evidence for the pathway: by sequence model

Sub-pathway: dimethylallyl diphosphate from isopentenyl diphosphate
Step 1 of 1: Isopentenyl-diphosphate Delta-isomerase, gene idi (SG2934), UniProt B5RE00, EC 5.3.3.2
  isopentenyl diphosphate = dimethylallyl diphosphate [RHEA:23284]
  Cofactors: Mg(2+), Mn(2+)
  Location: Cytoplasm
  Function: Catalyzes the 1,3-allylic rearrangement of the homoallylic substrate isopentenyl (IPP) to its highly electrophilic allylic isomer, dimethylallyl diphosphate (DMAPP).
  Evidence for the pathway: by sequence model

Pathway: dimethylallyl diphosphate biosynthesis (isoprenoid biosynthesis) in Salmonella gallinarum (strain 287/91 / NCTC 13346).
